A KEGG ortholog group

Reactions catalysed:
Mannitol + NADP+ <=> D-Fructose + NADPH + H+ (R00870)

Pathways:
Fructose and mannose metabolism (map00051)
Metabolic pathways (map01100)

Name of this ortholog: mannitol 2-dehydrogenase (NADP+)
KEGG ortholog K28607
Symbol: LXR1
EC: 1.1.1.138
